7-methyl-6,7,8,9,14,15-hexahydro-5H-benz(d)indolo(2,3-g)azecine
Homo sapiens, Comparative Toxicogenomics Database, MeSH C409874

7-methyl-6,7,8,9,14,15-hexahydro-5H-benz(d)indolo(2,3-g)azecine binds to protein:
- DRD1, DRD5 (PMID 21888437)
- DRD3, HTR2C (PMID 15183906)

Interactions in context:
- 7-methyl-6,7,8,9,14,15-hexahydro-5H-benz(d)indolo(2,3-g)azecine binds to and results in decreased activity of DRD1 protein (PMID 12447918, 15183906)
- 7-methyl-6,7,8,9,14,15-hexahydro-5H-benz(d)indolo(2,3-g)azecine binds to and results in decreased activity of DRD2 protein (PMID 12447918)
- 7-methyl-6,7,8,9,14,15-hexahydro-5H-benz(d)indolo(2,3-g)azecine binds to and results in decreased activity of DRD4 protein (PMID 12447918)
- 7-methyl-6,7,8,9,14,15-hexahydro-5H-benz(d)indolo(2,3-g)azecine binds to and results in decreased activity of DRD5 protein (PMID 12447918, 15183906)
- 7-methyl-6,7,8,9,14,15-hexahydro-5H-benz(d)indolo(2,3-g)azecine binds to and results in decreased activity of HTR2A protein (PMID 15183906)
